Prodrug approaches to improving the oral absorption of antiviral nucleotide analogues
Prodrug approaches to improving the oral absorption of antiviral nucleotide analogues. Larryn W Peterson, et al. Expert Opin Drug Deliv. ;6(4):405-420. PMC5117106, F4

A. The triester pronucleotides studied by Meier and coworkers. The cycloSal pronucleotides (19) led to increased intracellular levels of NMP. The bis-cycloSal pronucleotides (20) are able to deliver two molecules of drug per biomolecule administered. B. Activation pathway for the cycloSal pronucleotides. Cleavage of the phenyl ester is initiated by nucleophilic attack at the phosphorus to produce the diester 22 (step a1). Cleavage of the benzyl ester yields the nucleotide analogue 23 and salicyl alcohol 24 (step a2). The benzyl ester of 21 can also first be hydrolyzed resulting in the charged intermediate 25 (step b1), which then reacts with water to produce 26 (step b2). Hydrolysis of 26 does not occur (step b3), and the nucleotide is not released.
